3-(2-(3-(1-adamantyl)-4-hydroxyphenyl)-5-pyrimidinyl)-2-propenoic acid
Homo sapiens, Comparative Toxicogenomics Database, MeSH C556168

3-(2-(3-(1-adamantyl)-4-hydroxyphenyl)-5-pyrimidinyl)-2-propenoic acid results in decreased expression of:
- BIRC3, XIAP (PMID 21548569)

3-(2-(3-(1-adamantyl)-4-hydroxyphenyl)-5-pyrimidinyl)-2-propenoic acid results in decreased phosphorylation of protein:
- BAD (PMID 21548569)

3-(2-(3-(1-adamantyl)-4-hydroxyphenyl)-5-pyrimidinyl)-2-propenoic acid results in increased activity of protein:
- CASP3 (PMID 21548569)

3-(2-(3-(1-adamantyl)-4-hydroxyphenyl)-5-pyrimidinyl)-2-propenoic acid results in decreased expression of protein:
- NFKBIA (PMID 21548569)

3-(2-(3-(1-adamantyl)-4-hydroxyphenyl)-5-pyrimidinyl)-2-propenoic acid results in increased cleavage of protein:
- PARP1 (PMID 21548569)

Effects on cell and tissue processes:
- 3-(2-(3-(1-adamantyl)-4-hydroxyphenyl)-5-pyrimidinyl)-2-propenoic acid results in increased apoptotic process, in Blood, Cell Line, Tumor (PMID 21548569)
- 3-(2-(3-(1-adamantyl)-4-hydroxyphenyl)-5-pyrimidinyl)-2-propenoic acid results in decreased cell population proliferation, in Blood, Cell Line, Tumor (PMID 21548569)
